A human disease entry

Genes:
  CTSA (cathepsin A)

Pathways:
  Lysosome (hsa04142)
  Renin-angiotensin system (hsa04614)

Networks:
  Lysosome (nt06551)

Name of this disease: Galactosialidosis
KEGG disease H00276
Also called: Neuraminidase deficiency with beta-galactosidase deficiency
Category: Inherited metabolic disorder, Lysosomal disease

Galactosialidosis is an autosomal recessive lysosomal storage disorder caused by cathepsin A deficiency and accompanied by combined deficiency of beta-galactosidase and alpha-neuraminidase.

Parent group:
  Glycoproteinoses
  Lysosomal storage disease

Classification:
  Human diseases in ICD-11 classification > 05 Endocrine, nutritional or metabolic diseases > Metabolic disorders > Inborn errors of metabolism > 5C56  Lysosomal diseases
  Pathway-based classification of diseases > Cellular processes > nt06551  Lysosome

Cross-references:
  ICD-11: 5C56.21
  MeSH: C536411
  OMIM: 256540

References:
  Darin N et al. Juvenile galactosialidosis with attacks of neuropathic pain and absence of sialyloligosacchariduria. Eur J Paediatr Neurol 13:553-5 (2009) doi:10.1016/j.ejpn.2008.11.003
  Neufeld EF. Lysosomal storage diseases. Annu Rev Biochem 60:257-80 (1991) PMID:1883197
